Liposomal irinotecan (Onivyde): Exemplifying the benefits of nanotherapeutic drugs
Liposomal irinotecan (Onivyde): Exemplifying the benefits of nanotherapeutic drugs. Gérard Milano, et al. Cancer Sci. 2022 Jul;113(7):2224-2231. PMC9277406, F1

Overview of the metabolic pathway of irinotecan. In humans, the metabolic activation of irinotecan is primarily carried out through hydrolysis by carboxylesterase type 1 and 2 enzymes (CES1 and CES2, respectively), found in the liver, with activation also taking place in plasma, the small intestine, and tumor tissue., , , CES2 is the major contributor of 7‐ethyl‐10‐hydroxycamptothecin (SN‐38) production from irinotecan and shows higher activity than CES1 in vitro. In humans, irinotecan is metabolized and inactivated by cytochrome P450 3A4/3A5 (CYP3A4/5), which convert irinotecan to inactive 7‐ethyl‐10‐[4‐N‐(5‐aminopentanoicacid)‐1‐piperidino] carbonyloxycamptothecin (APC), 7‐ethyl‐10‐(4‐amino‐1‐piperidino)carbonyloxycamptothecin (NPC), and metabolites M2 and M4. APC and NPC may be converted to SN‐38 by CES. Alternatively, SN‐38 is inactivated by glucuronidation to a β‐glucuronic acid conjugate (10‐O‐glucuronyl‐SN‐38 [SN‐38G]) by hepatic uridine diphosphateglucuronosyl transferase 1A (UGT1A) enzymes, in particular, UGT1A1, UGT1A7, and UGT1A9., SN‐38G can be re‐activated to SN‐38 by β‐glucuronidases present in the human colorectum, and increased levels of β‐glucuronidases in tumors may contribute to tumor SN‐38 exposure in vivo

Possible Homo sapiens genes, matched automatically to the figure's text: CYP3A4, APC, UGT1A1
